2-Hydroxyisoflavones (cpd21877) in ModelSEED biochemistry

formula C15HO3R9, charge 0, mass 238.0; SMILES *c1oc2c(*)c(*)c(*)c(*)c2c(=O)c1-c1c(*)c(*)c(*)c(*)c1O

MetaCyc 2-Hydroxyisoflavones

Formed in:
- NADPH + O2 + H+ + Isoflavones <=> H2O + NADP + 2-Hydroxyisoflavones (rxn22186, EC 1.14.13.89)
- O2 + H+ + Reduced flavin + Isoflavones <=> H2O + Flavin + 2-Hydroxyisoflavones (rxn45822)